mmu-miR-466f-3p
Mus musculus, miRTarBase

Content: experimentally tested microRNA to target interactions; genes are those of the organism named

Repressed targets with strong evidence (1):
- Sox9 (SRY (sex determining region Y)-box 9): Luciferase reporter assay, Western blotting, Microarray, Immunoprecipitaion (IP), RNA-seq, qRT-PCR, In situ hybridization, Flow cytometry; PMID 32686598

Weak evidence from HITS-CLIP, PMID 19536157 (29):
Alkbh1, Alkbh5, Atf2, C2cd4c, Ctif, Cytip, Ddit4l, Diaph2, Dusp18, Dzank1, Fign, Gmeb1, Grik3, Ifitm7, Klhl21, Klra2, Mast3, Mdga1, Mmp12, Ms4a4c, Nrf1, Nrg3, Plcl1, Prr5, Tas1r3,
Tdrd1, Vegfa, Wfs1, Zfand2a

Weak evidence from HITS-CLIP, PMID 21258322 (104):
Adamts9, Akap10, Ankle1, Appl1, Arf3, Arhgap12, Arl4c, Armc2, Atg10, Azi2, Bbc3, Bcl2l15, Bpifc, Bsn, Cep76, Cnr1, Cops7b, Cry2, Cyb5r1, Drc5, Edaradd, Eif2s1, Epha4, Fam107a, Fbxl14,
Fus, Gm1587, Gpd1l, Grk3, Hif3a, Hk2, Hook3, Ido2, Ids, Insig2, Itpripl2, Jag2, Kctd11, Larp1, Ldb3, Lhfpl4, Lin28b, Lmx1a, Lonrf1, Loxl3, Lrrc19, Mast4, Mcam, Mef2a, Mrps24,
Mtfr2, Nacc2, Nbeal1, Nfatc2, Nploc4, Nrp2, Ociad2, Pappa, Pcgf2, Pfas, Phtf2, Piga, Pik3r1, Ppargc1a, Ppp1r14c, Prkcb, Prss22, Ptp4a2, Rap2b, Rflnb, Rnf157, Rraga, Rwdd4a, Sin3a, Skint7,
Slc11a2, Slc16a10, Slc6a17, Slfn5, Slx1b, Ss18l1, Ssr1, Ston2, Synpo2l, Sytl4, Taf7, Tfcp2l1, Tmem178b, Tmem201, Tnfrsf11a, Trim12c, Trmt10a, Ubac1, Unc5a, Unc5c, Usp27x, Wfdc12, Xpnpep3, Zc3h12d, Zfp444,
Zfp516, Zfp827, Zfp839, Zfp963

Weak evidence from HITS-CLIP, PMID 23142080 (28):
- Spta1 (spectrin alpha, erythrocytic 1)
- Gnb4 (guanine nucleotide binding protein (G protein), beta 4)
- Anln (anillin, actin binding protein)
- Gxylt1 (glucoside xylosyltransferase 1)
- Cep170b (centrosomal protein 170B)
- Msr1 (macrophage scavenger receptor 1)
- Fat3 (FAT atypical cadherin 3)
- Slc6a8 (solute carrier family 6 (neurotransmitter transporter, creatine), member 8)
- Dnajb6 (DnaJ heat shock protein family (Hsp40) member B6)
- Zfhx3 (zinc finger homeobox 3)
- Haus2 (HAUS augmin-like complex, subunit 2)
- Stxbp6 (syntaxin binding protein 6 (amisyn))
- Tbc1d22b (TBC1 domain family, member 22B)
- Fam168b (family with sequence similarity 168, member B)
- Efnb2 (ephrin B2)
- Pde4dip (phosphodiesterase 4D interacting protein (myomegalin))
- Zscan4d (zinc finger and SCAN domain containing 4D)
- Phactr2 (phosphatase and actin regulator 2)
- Plag1 (pleiomorphic adenoma gene 1)
- Brd10 (bromodomain containing 10)
- Ms4a4b (membrane-spanning 4-domains, subfamily A, member 4B)
- Fam227a (family with sequence similarity 227, member A)
- Kdm7a (lysine (K)-specific demethylase 7A)
- Btnl9 (butyrophilin-like 9)
- Gtf2h2 (general transcription factor II H, polypeptide 2)
- Ints6 (integrator complex subunit 6)
- Scrt2 (scratch family zinc finger 2)
- Fndc3a (fibronectin type III domain containing 3A)

Weak evidence from HITS-CLIP, PMID 23597149 (34):
- Atxn7 (ataxin 7)
- Slc25a46 (solute carrier family 25, member 46)
- Ubn2 (ubinuclein 2)
- Pcdh15 (protocadherin 15)
- Atp5mc3 (ATP synthase membrane subunit c locus 3)
- Zbtb34 (zinc finger and BTB domain containing 34)
- Asb13 (ankyrin repeat and SOCS box-containing 13)
- Rtf1 (RTF1, Paf1/RNA polymerase II complex component)
- Adcyap1r1 (adenylate cyclase activating polypeptide 1 receptor 1)
- Spock2 (sparc/osteonectin, cwcv and kazal-like domains proteoglycan 2)
- Abca6 (ATP-binding cassette, sub-family A member 6)
- Tbc1d13 (TBC1 domain family, member 13)
- Fhod1 (formin homology 2 domain containing 1)
- Erc1 (ELKS/RAB6-interacting/CAST family member 1)
- Ifit3b (interferon-induced protein with tetratricopeptide repeats 3B)
- Spag7 (sperm associated antigen 7)
- Tcf4 (transcription factor 4)
- Oas3 (2'-5' oligoadenylate synthetase 3)
- Tbl1xr1 (Tbl1x/y related 1)
- Prrg3 (proline rich Gla (G-carboxyglutamic acid) 3 (transmembrane))
- Smarca4 (SWI/SNF related, matrix associated, actin dependent regulator of chromatin, subfamily a, member 4)
- Arl14epl (ADP-ribosylation factor-like 14 effector protein-like)
- Fam169b (family with sequence similarity 169, member B)
- E2f1 (E2F transcription factor 1)
- Acot11 (acyl-CoA thioesterase 11)
- Fbxl17 (F-box and leucine-rich repeat protein 17)
- Chek1 (checkpoint kinase 1)
- Csnk1e (casein kinase 1, epsilon)
- Foxn3 (forkhead box N3)
- Psd3 (pleckstrin and Sec7 domain containing 3)
- Mtx3 (metaxin 3)
- Pard6b (par-6 family cell polarity regulator beta)
- Lzts3 (leucine zipper, putative tumor suppressor family member 3)
- Rnf152 (ring finger protein 152)

Weak evidence from HITS-CLIP, PMID 25083871 (143):
Ints8, Ubap2l, Opcml, Pias1, Crebrf, Fam169a, Rnasel, Pik3ca, Tll1, Ugt2b35, Rasa2, Ccpg1, Stard8, Gsk3b, Zscan4c, Piwil2, Rsbn1l, B3gnt2, Arid4b, Oas1e, Cxcl5, Rtp1, Mkx, Csrnp3, Kcna4,
Rabgap1, A630001G21Rik, Greb1, Evi2b, Tspoap1, Slc72a1, Slc28a3, Gabpb2, Tnrc6b, Golt1a, Uqcc4, Pter, Sash1, Ap1g1, Mylk, Slc12a2, Ccdc169, Casz1, Mavs, Ccdc82, Usp29, Dennd4a, Taok3, Mmp11, Strip1,
Gfod1, Smug1, Plau, Chic1, Wtap, Pdf, Cpd, Zfp874b, Pitpnb, Tbx22, Xiap, Adam9, Rufy2, Vps26a, Nck2, Cd200r1, Zfp169, Il17ra, Nup93, Tlr4, Lin54, Hif1an, Dimt1, Cwf19l2, Id2,
Sycp2, Zfp462, Cdc14a, Slc16a9, Zeb2os, Xk, Nodal, Bcas1, Cdk19, Tmem161b, Zbtb6, Fndc1, Dnm3, Ppm1k, Ptprk, Zfp518b, Pofut1, Atp7a, Prrx1, Ash1l, Foxq1, Ehhadh, Grb2, Tbc1d24, Ikzf2,
Ereg, Ofd1, Hecw1, Rgl1, Zbtb7b, Drp2, Tmem25, Gpr85, Hivep3, Klhl13, Zbtb39, Fech, Clca3a2, Tet2, Prl5a1, Arhgef11, Apol8, Mtf1, Mllt3, Gse1, Klf8, Tmprss13, Ell2, Npy1r, Dcaf17,
Eya1, Ric8b, Dmtn, Inpp5d, Tbx20, Uty, Srgap3, Bltp3b, Trhr, Tcf7l2, Gon7, Rai1, Hnrnpa3, Pgm2l1, B3gat1, Zfp872, Scn2a, Tpte
